4-Keto-VPA (cpd16457) in ModelSEED biochemistry

formula C8H13O3, charge -1, mass 157.0; SMILES CCCC(CC(C)=O)C(=O)[O-]; InChIKey HJRMYVTYHORJKC-UHFFFAOYSA-M

Synonyms: 2-n-Propyl-4-oxopentanoic acid; 4-Oxovalproic acid

KEGG C16655

Formed in:
- 4-OH-VPA => 2 H+ + 4-Keto-VPA (rxn11857)
Consumed in:
- 4-Keto-VPA => 2-PSA (rxn11860)